Pathway figure: Dab2 modulation of Ras/MAPK pathway at the endosomal membranes, and Dab2 function in a feedback mechanism of the Ras/MAPK pathway
Paper: Endocytosis and Physiology: Insights from Disabled-2 Deficient Mice. Wensi Tao, et al. Front Cell Dev Biol. 2016;4:129. PMC5122593, Figure 2

Caption: Dab2 modulation of Ras/MAPK pathway at the endosomal membranes, and Dab2 function in a feedback mechanism of the Ras/MAPK pathway. Receptor tyrosine kinases (RTK), including EGF and TGF-beta receptors, signal through the Grb2-Sos1 complexes and their activation of Ras, and downstream cascade Raf, MEK, and Erk1/2 to regulate cell proliferation, motility, and differentiation. Grb2 interacts through its SH2 domain binding to phosphotyrosine residue of the activated RTK, and binds via its SH3 domains to the proline-rich domain of Sos1 or Dab2. Phosphorylation of Sos1 and Dab2 by Erk1/2 leads to disassociation of Sos1/2 from Grb2, which is then sequestered by Dab2. The disassembly of Sos1/Grb2 complexes leads to the termination of Ras activation, serving as a feedback regulatory loop in the control of the Ras/MAPK pathway. The re-arrangement of Grb2/Sos1 complex to Grb2/Dab2 association likely coincides with clathrin and adaptor coat disassembly. Loss of Dab2 in cancer cells leads to unsuppressed Ras/MAPK activation.
